Pathway figure: Interaction role between TRIM family and Wnt/Beta-catenin signaling pathway in GI cancer
Paper: Exploring the Mechanisms, Biomarkers, and Therapeutic Targets of TRIM Family in Gastrointestinal Cancer. Chunyan Weng, et al. Drug Des Devel Ther. 2024;18(NA). PMC11626976, F3
Possible Homo sapiens genes, matched automatically to the figure's text: TRIM11, TRIM15, TRIM29, TRIM24, CARM1, APC, TRIM28, TRIM32, CTNNB1, TRIM50, TRIM58, CCND1, MMP7

Caption: The interaction role between TRIM family and Wnt/β-catenin signaling pathway in GI cancer. Activated Wnt ligand binds to the LRP5/6 co-receptor, thus recruiting GSK3β complex to induce β-catenin expression. In the nucleus, β-catenin binds to TCF1, activating Wnt target genes. TRIM proteins also regulate the regulator of Wnt/β-catenin signaling pathway
